# KBTBD2
Organism: Homo sapiens
Identifier: Q8IY47
Protein name: Kelch repeat and BTB domain-containing protein 2

Regulation collected from pathway and interaction resources:
EGR1 (Early growth response protein 1) regulates transcription of KBTBD2 [ENCODE-proximal, HOCOMOCO, PAZAR, DoRothEA confidence C; PMID 20690147]
FOXP3 (Forkhead box protein P3) regulates transcription of KBTBD2 [HTRIdb; PMID 20554955]
Binding partners, no direction known: CUL3 [HINT, InnateDB; PMID 33961781, 34591642, 38332366, 21145461]

Intercellular roles and location: intracellular